Pathway: N-acetylneuraminate degradation
Organism: Clostridium botulinum (strain 657 / Type Ba4)

Class: Amino-sugar metabolism

Sub-pathway: D-fructose 6-phosphate from N-acetylneuraminate
Step 5 of 5: Glucosamine-6-phosphate deaminase, gene nagB (CLJ_B3060), UniProt C3L2N7, EC 3.5.99.6
  alpha-D-glucosamine 6-phosphate + H2O = beta-D-fructose 6-phosphate + NH4(+) [RHEA:12172]
  Evidence for the pathway: by sequence model
